Pathway figure: Sec14p pathway in yeast
Paper: Identification of a Novel Family of Nonclassic Yeast Phosphatidylinositol Transfer Proteins Whose Function Modulates Phospholipase D Activity and Sec14p-independent Cell Growth. Xinmin Li, et al. Mol Biol Cell. 2000 Jun;11(6):1989-2005. PMC14898, F1
Candidate Homo sapiens genes, from OCR of the figure and alias matching: CPT2, PLD5, PLD4, PLD3, PLD1, PLD6, PLD2

Caption: Sec14p pathway in yeast. The PtdCho- and PtdIns-bound forms of Sec14p are proposed to independently regulate inositol and choline phospholipid metabolism (reviewed by ). PtdCho-bound Sec14p down-regulates flux through the diacylglycerol (DAG)-utilizing CDP-choline pathway for PtdCho biosynthesis. PtdIns-bound Sec14p stimulates PtdIns-4-P synthesis via the Pik1p pathway. PtdIns-4-P is a precursor for PtdIns-4,5-P2, which is required for activation of PLD. PLD hydrolyzes PtdCho to PtdOH and choline. PtdOH is dephosphorylated by PtdOH-phosphohydrolases to DAG. Evidence to support individual roles for PtdCho, DAG, PtdOH, PtdIns-4-P, and PtdIns-4,5-P2 in modulating yeast Golgi secretory function exists. However, the lipid regulators that directly interact with the Sec14p pathway are unclear. Bypass-Sec14p mutations used in this study inactivate choline kinase (CKIase; cki1), choline phosphate cytidylyltransferase (CCTase; pct1), the SacIp phosphoinositidase (sac1), and the Kes1p oxysterol-binding protein homologue (kes1). Known execution points for these enzymes/proteins are given. The precise execution point for Kes1p remains unclear.
